# GDF7
Organism: Homo sapiens
Protein name: Growth/differentiation factor 7

Receptors in cell-cell communication lists:
BMPR1A (Bone morphogenetic protein receptor type-1A): listed by Baccin 2019 (via LIANA), CellCall (via LIANA), CellTalkDB, ConnectomeDB2025, Guide to Pharmacology (via LIANA), LRdb, NicheNet v1, NicheNet v2, OmniPath ligrecextra, Ramilowski 2015, connectomeDB2020, iTALK; secreted ligand; literature supported; stimulation; PMID 16049014, 21702718
BMPR2 (Bone morphogenetic protein receptor type-2): listed by Baccin 2019 (via LIANA), CellCall (via LIANA), CellTalkDB, ConnectomeDB2025, Guide to Pharmacology (via LIANA), LRdb, NicheNet v1, NicheNet v2, OmniPath ligrecextra, Ramilowski 2015, connectomeDB2020, iTALK; secreted ligand; literature supported; stimulation; PMID 16049014, 21702718
ACVR2A (Activin receptor type-2A): listed by Baccin 2019 (via LIANA), CellTalkDB, ConnectomeDB2025, Guide to Pharmacology (via LIANA), LRdb, NicheNet v1, NicheNet v2, OmniPath ligrecextra, Ramilowski 2015, connectomeDB2020, iTALK; secreted ligand; literature supported; stimulation; PMID 16049014, 21702718
BMPR1A+BMPR2: listed by CellChatDB (via LIANA), CellChatDB v2, CellPhoneDB (via LIANA), CellPhoneDB v5, Cellinker (via LIANA), ICELLNET (via LIANA), ICELLNET v2, LIANA consensus, OmniPath ligrecextra; BMP signalling; secreted signaling; KEGG: hsa04350; Signaling by Growth differentiation factor; ligand-receptor; Cytokine: TGF; stimulation; PMID 26893264, 22710174, 27481709, 16049014
BMPR1B+BMPR2: listed by CellChatDB (via LIANA), CellChatDB v2, CellPhoneDB (via LIANA), CellPhoneDB v5, Cellinker (via LIANA), ICELLNET (via LIANA), ICELLNET v2, LIANA consensus, OmniPath ligrecextra; BMP signalling; secreted signaling; KEGG: hsa04350; Signaling by Growth differentiation factor; ligand-receptor; Cytokine: TGF; stimulation; PMID 26893264, 22710174, 27481709, 27252362, 16049014
ACVR2A+BMPR1B: listed by CellChatDB (via LIANA), CellPhoneDB (via LIANA), Cellinker (via LIANA), ICELLNET (via LIANA), LIANA consensus, OmniPath ligrecextra; stimulation; PMID 27252362, 16049014, 26893264, 27481709
ACVR2B+BMPR1A: listed by CellChatDB (via LIANA), CellPhoneDB (via LIANA), Cellinker (via LIANA), ICELLNET (via LIANA), LIANA consensus, OmniPath ligrecextra; stimulation; PMID 26893264, 22710174, 27481709
ACVR2B+BMPR1B: listed by CellChatDB (via LIANA), CellPhoneDB (via LIANA), Cellinker (via LIANA), ICELLNET (via LIANA), LIANA consensus, OmniPath ligrecextra; stimulation; PMID 27252362, 26893264, 27481709
ACVR2A+BMPR1A: listed by CellChatDB (via LIANA), CellPhoneDB (via LIANA), ICELLNET (via LIANA), LIANA consensus, OmniPath ligrecextra; stimulation; PMID 26893264, 27481709
ACVR2B (Activin receptor type-2B): listed by ConnectomeDB2025, Guide to Pharmacology (via LIANA), NicheNet v2, OmniPath ligrecextra; stimulation; PMID 21702718
BMPR1B (Bone morphogenetic protein receptor type-1B): listed by ConnectomeDB2025, Guide to Pharmacology (via LIANA), NicheNet v2, OmniPath ligrecextra; stimulation; PMID 16049014, 21702718
BMPR1A+ACVR2A: listed by CellChatDB v2, CellPhoneDB v5, ICELLNET v2; BMP signalling; secreted signaling; KEGG: hsa04350; Signaling by Growth differentiation factor; ligand-receptor; Cytokine: TGF; PMID 26893264, 22710174, 27481709
BMPR1A+ACVR2B: listed by CellChatDB v2, CellPhoneDB v5, ICELLNET v2; BMP signalling; secreted signaling; KEGG: hsa04350; Signaling by Growth differentiation factor; ligand-receptor; Cytokine: TGF; PMID 26893264, 22710174, 27481709
BMPR1B+ACVR2A: listed by CellChatDB v2, CellPhoneDB v5, ICELLNET v2; BMP signalling; secreted signaling; KEGG: hsa04350; Signaling by Growth differentiation factor; ligand-receptor; Cytokine: TGF; PMID 26893264, 22710174, 27481709
BMPR1B+ACVR2B: listed by CellChatDB v2, CellPhoneDB v5, ICELLNET v2; BMP signalling; secreted signaling; KEGG: hsa04350; Signaling by Growth differentiation factor; ligand-receptor; Cytokine: TGF; PMID 26893264, 22710174, 27481709
ACVR1B (Activin receptor type-1B): listed by Guide to Pharmacology (via LIANA), OmniPath ligrecextra; stimulation
ACVR1C (Activin receptor type-1C): listed by Guide to Pharmacology (via LIANA), OmniPath ligrecextra; stimulation
TGFBR1 (TGF-beta receptor type-1): listed by Guide to Pharmacology (via LIANA), OmniPath ligrecextra; stimulation